HID1 (Homo sapiens): relations recorded in Comparative Toxicogenomics Database
This database curates links between chemicals and genes. Its gene-to-gene pairs are inferred by rule, often only because both genes are linked to the same chemical, so the cited papers may not show a direct effect.

HID1 has its expression controlled by TGFB1 [PMID 30165855].
HID1 is affected by 17beta-estradiol [PMID 30165855]; 17beta-hydroxy-17-methylestra-4,9,11-trien-3-one [PMID 17010196]; Resveratrol [PMID 23557933]; benzo[a]pyrene [PMID 27901495]; bisphenol A [PMID 25181051, 30903817, 31601247]; calcitriol [PMID 26485663]; clothianidin [PMID 31626844]; cyclosporin A [PMID 20106945, 21632981, 25562108]; nickel atom [PMID 25583101]; niclosamide [PMID 36318118]; propanal [PMID 26079696]; sodium arsenite [PMID 34032870]; sunitinib [PMID 31533062]; thapsigargin [PMID 22378314]; tunicamycin [PMID 22378314, 29453283].